Ap3b1 (MGI:MGI:1333879)
Organism: Mus musculus
Type: Gene Ontology causal activity model

Annotated activities:
- Ap3b1 acts causally upstream of or within vesicle-mediated transport [PMID 9714600]
- Ap3b1 acts causally upstream of or within antigen processing and presentation [PMID 14557411]
- Ap3b1 acts causally upstream of or within antigen processing and presentation, exogenous lipid antigen via MHC class Ib [PMID 14557411]
- Ap3b1 acts causally upstream of or within blood coagulation [PMID 6696991]
- Ap3b1 acts causally upstream of or within protein targeting to lysosome (occurs in spleen) [PMID 14557411]
- Ap3b1 acts causally upstream of or within positive regulation of NK T cell differentiation [PMID 14557411]
- Ap3b1 acts causally upstream of or within intracellular protein transport [PMID 9714600]
Other statements:
- Ap3b1 (located in trans-Golgi network) [PMID 9714600]